Kcnj8 mouse PMID:21984445
GO-CAM causal activity model. Organism: Mus musculus.

Activities:
1. activity of Kcnj8 [PMID 21984445]
   occurs in: regular cardiac myocyte [PMID 21984445]
   is causally upstream of or within response to ATP [PMID 21984445]
2. activity of Kcnj8 [PMID 21984445]
   occurs in: regular cardiac myocyte [PMID 21984445]
   is causally upstream of or within action potential [PMID 21984445]
3. activity of Kcnj8 [PMID 21984445]
   is causally upstream of or within response to xenobiotic stimulus [PMID 21984445]
4. activity of Kcnj8 [PMID 21984445]
   is causally upstream of or within response to ischemia [PMID 21984445]

Gene products: Kcnj8